Pentose and glucuronate interconversion in Flavobacterium johnsoniae (strain ATCC 17061 / DSM 2064 / JCM 8514 / BCRC 14874 / CCUG 350202 / NBRC 14942 / NCIMB 11054 / UW101) (Cytophaga johnsonae)

Class: Carbohydrate metabolism

Member: Uronate isomerase, gene uxaC (Fjoh_4262), UniProt A5FC03, EC 5.3.1.12
  D-glucuronate = D-fructuronate [RHEA:13049]
  aldehydo-D-galacturonate = keto-D-tagaturonate [RHEA:27702]
  Evidence for the pathway: by sequence model
Member: Mannonate dehydratase, gene uxuA (Fjoh_4191), UniProt A5FC71, EC 4.2.1.8
  D-mannonate = 2-dehydro-3-deoxy-D-gluconate + H2O [RHEA:20097]
  Cofactors: Fe(2+), Mn(2+)
  Evidence for the pathway: by sequence model
